Phosphoproteomic Profiling Reveals Epstein-Barr Virus Protein Kinase Integration of DNA Damage Response and Mitotic Signaling
Phosphoproteomic Profiling Reveals Epstein-Barr Virus Protein Kinase Integration of DNA Damage Response and Mitotic Signaling. Renfeng Li, et al. PLoS Pathog. 2015 Dec;11(12):e1005346. PMC4699913, F4

BGLF4 up-regulated phosphoproteins that are linked to the DNA damage response pathway were identified using the DAVID bioinformatics resource and manual literature curation. See also .

Text mining of the figure suggests these Homo sapiens genes: PCNA, INTS3, ATM, ATR, RNF20, WRNIP1, FANCD2, MTOR, CHD4, DAXX, SMC1A, NCOA1, NONO, SPR, KIF23, CHEK2, RAX, PML, TIMELESS, MAPK14, PIAS1, CDK1, BAX, XPC
Text mining of the figure suggests these Mus musculus genes: Pcna, Ints3, Atm, Atr, Rnf20, Wrnip1, Fancd2, Mtor, Chd4, Daxx, Smc1a, Ncoa1, Cul2, Nono, Spr, Kif23, Chek2, Rax, Pml, Timeless, Mapk14, Pias1, Cdk1, Bax, Parp14, Xpc
